Reaction: O2 + 4-Hydroxymethylbenzoic acid <-> H2O2 + 4-Acetylbenzoic acid (SABIO-RK)
MetaNetX Reaction: MNXR129592

Pleurotus eryngii: aryl-alcohol oxidase (EC 1.1.3.7).
  O2 + 4-Hydroxymethylbenzoic acid => 4-Acetylbenzoic acid + H2O2; rate law Michaelis-Menten; recombinant; pH 6, 24 °C; kcat 0.32 ± 0.14 s^-1, Km(4-Hydroxymethylbenzoic acid) 0.01221 ± 0.00297 M, kcat/Km(4-Hydroxymethylbenzoic acid) 30 ± 10 M^-1 s^-1
Also curated for: Pleurotus eryngii EC 1.1.3.7 aryl-alcohol oxidase (PMID 15813702).